DTNB (Homo sapiens): relations recorded in Comparative Toxicogenomics Database
Pathway Commons computed the links between genes from records about chemicals. Many just mean that two genes share a chemical or a treatment in the cited papers.

DTNB has its state changed by OGA.
DTNB is affected by CGP 52608 [PMID 28238834]; FR900359 [PMID 37730182]; N(alpha)-methyl-L-tryptophan [PMID 31054353]; acrolein [PMID 32699268]; aflatoxin B1 [PMID 30157460]; all-trans-retinoic acid [PMID 33167477]; alpha-pinene [PMID 32699268]; aristolochic acid A [PMID 33212167]; benzo[a]pyrene [PMID 26238291, 27901495, 30157460]; benzo[a]pyrene diol epoxide I [PMID 26238291]; bisphenol A [PMID 31601247]; calcitriol [PMID 26485663]; enzyme inhibitor [PMID 23301498]; fulvestrant [PMID 31601247]; ozone [PMID 32699268]; paracetamol [PMID 22230336, 29067470]; polychlorobiphenyl [PMID 21334430]; testosterone [PMID 33359661]; valproic acid [PMID 25979313]; volatile organic compound [PMID 32699268].
DTNB is in a complex with RORA.